# Myxol <=> 4-Hydroxymyxol
KEGG reaction R07550

Equation
Myxol <=> 4-Hydroxymyxol

Compounds
  Myxol (C15919, C40H56O3)
  4-Hydroxymyxol (C15932, C40H56O4)

Substrate-product pairs
  Myxol / 4-Hydroxymyxol (RC02085)
